Curated chemical-gene interactions, Comparative Toxicogenomics Database (part 10 of 37)
Organism: Homo sapiens

- [NOG protein co-treated with the compound co-treated with dorsomorphin co-treated with 4-(5-benzo(1,3)dioxol-5-yl-4-pyridin-2-yl-1H-imidazol-2-yl)benzamide] results in increased expression of BACE2 mRNA (PMID 27188386)
- [NOG protein co-treated with the compound co-treated with dorsomorphin co-treated with 4-(5-benzo(1,3)dioxol-5-yl-4-pyridin-2-yl-1H-imidazol-2-yl)benzamide] results in decreased expression of BACH2 mRNA (PMID 27188386)
- [Hydralazine co-treated with the compound] results in increased expression of BAD mRNA (PMID 17183730)
- [Hydralazine co-treated with the compound] results in increased expression of BAG1 mRNA (PMID 17183730)
- [NOG protein co-treated with the compound co-treated with dorsomorphin co-treated with 4-(5-benzo(1,3)dioxol-5-yl-4-pyridin-2-yl-1H-imidazol-2-yl)benzamide] results in increased expression of BAG2 mRNA (PMID 27188386)
- [NOG protein co-treated with the compound co-treated with dorsomorphin co-treated with 4-(5-benzo(1,3)dioxol-5-yl-4-pyridin-2-yl-1H-imidazol-2-yl)benzamide] results in increased expression of BAG3 mRNA (PMID 27188386)
- [NOG protein co-treated with the compound co-treated with dorsomorphin co-treated with 4-(5-benzo(1,3)dioxol-5-yl-4-pyridin-2-yl-1H-imidazol-2-yl)benzamide] results in decreased expression of BAIAP2-DT mRNA (PMID 27188386)
- [NOG protein co-treated with the compound co-treated with dorsomorphin co-treated with 4-(5-benzo(1,3)dioxol-5-yl-4-pyridin-2-yl-1H-imidazol-2-yl)benzamide] results in increased expression of BAMBI mRNA (PMID 27188386)
- [NOG protein co-treated with the compound co-treated with dorsomorphin co-treated with 4-(5-benzo(1,3)dioxol-5-yl-4-pyridin-2-yl-1H-imidazol-2-yl)benzamide] results in increased expression of BANK1 mRNA (PMID 27188386)
- [NOG protein co-treated with the compound co-treated with dorsomorphin co-treated with 4-(5-benzo(1,3)dioxol-5-yl-4-pyridin-2-yl-1H-imidazol-2-yl)benzamide] results in decreased expression of BARHL1 mRNA (PMID 27188386)
- [NOG protein co-treated with the compound co-treated with dorsomorphin co-treated with 4-(5-benzo(1,3)dioxol-5-yl-4-pyridin-2-yl-1H-imidazol-2-yl)benzamide] results in increased expression of BATF3 mRNA (PMID 27188386)
- [the compound co-treated with Arsenic Trioxide] results in increased expression of BAX mRNA (PMID 25815518)
- [the compound co-treated with Arsenic Trioxide] results in increased expression of BAX protein (PMID 25815518)
- [the compound co-treated with Decitabine co-treated with TNFSF10 protein] results in increased activity of BAX protein (PMID 21771726)
- the compound inhibits the reaction [Oxidopamine results in increased expression of BAX protein] (PMID 32167238)
- [NOG protein co-treated with the compound co-treated with dorsomorphin co-treated with 4-(5-benzo(1,3)dioxol-5-yl-4-pyridin-2-yl-1H-imidazol-2-yl)benzamide] results in increased expression of BAZ1A mRNA (PMID 27188386)
- [NOG protein co-treated with the compound co-treated with dorsomorphin co-treated with 4-(5-benzo(1,3)dioxol-5-yl-4-pyridin-2-yl-1H-imidazol-2-yl)benzamide] results in decreased expression of BAZ2B mRNA (PMID 27188386)
- [NOG protein co-treated with the compound co-treated with dorsomorphin co-treated with 4-(5-benzo(1,3)dioxol-5-yl-4-pyridin-2-yl-1H-imidazol-2-yl)benzamide] results in decreased expression of BBIP1 mRNA (PMID 27188386)
- [NOG protein co-treated with the compound co-treated with dorsomorphin co-treated with 4-(5-benzo(1,3)dioxol-5-yl-4-pyridin-2-yl-1H-imidazol-2-yl)benzamide] results in increased expression of BBS9 mRNA (PMID 27188386)
- [NOG protein co-treated with the compound co-treated with dorsomorphin co-treated with 4-(5-benzo(1,3)dioxol-5-yl-4-pyridin-2-yl-1H-imidazol-2-yl)benzamide] results in decreased expression of BCAP29 mRNA (PMID 27188386)
- [NOG protein co-treated with the compound co-treated with dorsomorphin co-treated with 4-(5-benzo(1,3)dioxol-5-yl-4-pyridin-2-yl-1H-imidazol-2-yl)benzamide] results in increased expression of BCHE mRNA (PMID 27188386)
- [Hydralazine co-treated with the compound] results in increased expression of BCKDK mRNA (PMID 17183730)
- [NOG protein co-treated with the compound co-treated with dorsomorphin co-treated with 4-(5-benzo(1,3)dioxol-5-yl-4-pyridin-2-yl-1H-imidazol-2-yl)benzamide] results in increased expression of BCL11A mRNA (PMID 27188386)
- [NOG protein co-treated with the compound co-treated with dorsomorphin co-treated with 4-(5-benzo(1,3)dioxol-5-yl-4-pyridin-2-yl-1H-imidazol-2-yl)benzamide] results in increased expression of BCL11B mRNA (PMID 27188386)
- CEBPA protein affects the reaction [the compound results in increased expression of BCL2 mRNA] (PMID 32623605)
- [Cisplatin co-treated with Pemetrexed co-treated with the compound] results in decreased expression of BCL2 protein (PMID 19351772)
- [the compound co-treated with Arsenic Trioxide] results in decreased expression of BCL2 mRNA (PMID 25815518)
- [the compound co-treated with Arsenic Trioxide] results in decreased expression of BCL2 protein (PMID 25815518)
- the compound inhibits the reaction [Cyclophosphamide results in decreased expression of BCL2 protein] (PMID 34658283)
- CEBPA protein affects the reaction [the compound results in increased expression of BCL2L11 mRNA] (PMID 32623605)
- [NOG protein co-treated with the compound co-treated with dorsomorphin co-treated with 4-(5-benzo(1,3)dioxol-5-yl-4-pyridin-2-yl-1H-imidazol-2-yl)benzamide] results in decreased expression of BCL2L11 mRNA (PMID 27188386)
- [NOG protein co-treated with the compound co-treated with dorsomorphin co-treated with 4-(5-benzo(1,3)dioxol-5-yl-4-pyridin-2-yl-1H-imidazol-2-yl)benzamide] results in decreased expression of BCL7A mRNA (PMID 27188386)
- [NOG protein co-treated with the compound co-treated with dorsomorphin co-treated with 4-(5-benzo(1,3)dioxol-5-yl-4-pyridin-2-yl-1H-imidazol-2-yl)benzamide] results in decreased expression of BCLAF1 mRNA (PMID 27188386)
- [NOG protein co-treated with the compound co-treated with dorsomorphin co-treated with 4-(5-benzo(1,3)dioxol-5-yl-4-pyridin-2-yl-1H-imidazol-2-yl)benzamide] results in decreased expression of BCO1 mRNA (PMID 27188386)
- [NOG protein co-treated with the compound co-treated with dorsomorphin co-treated with 4-(5-benzo(1,3)dioxol-5-yl-4-pyridin-2-yl-1H-imidazol-2-yl)benzamide] results in decreased expression of BCOR mRNA (PMID 27188386)
- [NOG protein co-treated with the compound co-treated with dorsomorphin co-treated with 4-(5-benzo(1,3)dioxol-5-yl-4-pyridin-2-yl-1H-imidazol-2-yl)benzamide] results in increased expression of BDKRB2 mRNA (PMID 27188386)
- [NOG protein co-treated with the compound co-treated with dorsomorphin co-treated with 4-(5-benzo(1,3)dioxol-5-yl-4-pyridin-2-yl-1H-imidazol-2-yl)benzamide] results in decreased expression of BEND4 mRNA (PMID 27188386)
- [NOG protein co-treated with the compound co-treated with dorsomorphin co-treated with 4-(5-benzo(1,3)dioxol-5-yl-4-pyridin-2-yl-1H-imidazol-2-yl)benzamide] results in increased expression of BEND6 mRNA (PMID 27188386)
- [NOG protein co-treated with the compound co-treated with dorsomorphin co-treated with 4-(5-benzo(1,3)dioxol-5-yl-4-pyridin-2-yl-1H-imidazol-2-yl)benzamide] results in decreased expression of BEND7 mRNA (PMID 27188386)
- [NOG protein co-treated with the compound co-treated with dorsomorphin co-treated with 4-(5-benzo(1,3)dioxol-5-yl-4-pyridin-2-yl-1H-imidazol-2-yl)benzamide] results in decreased expression of BEST4 mRNA (PMID 27188386)
- [NOG protein co-treated with the compound co-treated with dorsomorphin co-treated with 4-(5-benzo(1,3)dioxol-5-yl-4-pyridin-2-yl-1H-imidazol-2-yl)benzamide] results in increased expression of BEX1 mRNA (PMID 27188386)
- [NOG protein co-treated with the compound co-treated with dorsomorphin co-treated with 4-(5-benzo(1,3)dioxol-5-yl-4-pyridin-2-yl-1H-imidazol-2-yl)benzamide] results in increased expression of BEX2 mRNA (PMID 27188386)
- [NOG protein co-treated with the compound co-treated with dorsomorphin co-treated with 4-(5-benzo(1,3)dioxol-5-yl-4-pyridin-2-yl-1H-imidazol-2-yl)benzamide] results in increased expression of BEX5 mRNA (PMID 27188386)
- [NOG protein co-treated with the compound co-treated with dorsomorphin co-treated with 4-(5-benzo(1,3)dioxol-5-yl-4-pyridin-2-yl-1H-imidazol-2-yl)benzamide] results in decreased expression of BGLAP mRNA (PMID 27188386)
- [NOG protein co-treated with the compound co-treated with dorsomorphin co-treated with 4-(5-benzo(1,3)dioxol-5-yl-4-pyridin-2-yl-1H-imidazol-2-yl)benzamide] results in increased expression of BGN mRNA (PMID 27188386)
- [NOG protein co-treated with the compound co-treated with dorsomorphin co-treated with 4-(5-benzo(1,3)dioxol-5-yl-4-pyridin-2-yl-1H-imidazol-2-yl)benzamide] results in increased expression of BHLHE40 mRNA (PMID 27188386)
- [NOG protein co-treated with the compound co-treated with dorsomorphin co-treated with 4-(5-benzo(1,3)dioxol-5-yl-4-pyridin-2-yl-1H-imidazol-2-yl)benzamide] results in increased expression of BHMT mRNA (PMID 27188386)
- [NOG protein co-treated with the compound co-treated with dorsomorphin co-treated with 4-(5-benzo(1,3)dioxol-5-yl-4-pyridin-2-yl-1H-imidazol-2-yl)benzamide] results in increased expression of BICC1 mRNA (PMID 27188386)
- [NOG protein co-treated with the compound co-treated with dorsomorphin co-treated with 4-(5-benzo(1,3)dioxol-5-yl-4-pyridin-2-yl-1H-imidazol-2-yl)benzamide] results in decreased expression of BICD1 mRNA (PMID 27188386)
- [NOG protein co-treated with the compound co-treated with dorsomorphin co-treated with 4-(5-benzo(1,3)dioxol-5-yl-4-pyridin-2-yl-1H-imidazol-2-yl)benzamide] results in increased expression of BICDL1 mRNA (PMID 27188386)
- [NOG protein co-treated with the compound co-treated with dorsomorphin co-treated with 4-(5-benzo(1,3)dioxol-5-yl-4-pyridin-2-yl-1H-imidazol-2-yl)benzamide] results in increased expression of BICDL2 mRNA (PMID 27188386)
- [NOG protein co-treated with the compound co-treated with dorsomorphin co-treated with 4-(5-benzo(1,3)dioxol-5-yl-4-pyridin-2-yl-1H-imidazol-2-yl)benzamide] results in decreased expression of BICRAL mRNA (PMID 27188386)
- [the compound co-treated with Decitabine] results in increased cleavage of BID protein (PMID 21771726)
- [NOG protein co-treated with the compound co-treated with dorsomorphin co-treated with 4-(5-benzo(1,3)dioxol-5-yl-4-pyridin-2-yl-1H-imidazol-2-yl)benzamide] results in increased expression of BLVRB mRNA (PMID 27188386)
- [NOG protein co-treated with the compound co-treated with dorsomorphin co-treated with 4-(5-benzo(1,3)dioxol-5-yl-4-pyridin-2-yl-1H-imidazol-2-yl)benzamide] results in increased expression of BMAL1 mRNA (PMID 27188386)
- [NOG protein co-treated with the compound co-treated with dorsomorphin co-treated with 4-(5-benzo(1,3)dioxol-5-yl-4-pyridin-2-yl-1H-imidazol-2-yl)benzamide] results in increased expression of BMP2 mRNA (PMID 27188386)
- [NOG protein co-treated with the compound co-treated with dorsomorphin co-treated with 4-(5-benzo(1,3)dioxol-5-yl-4-pyridin-2-yl-1H-imidazol-2-yl)benzamide] results in increased expression of BMP4 mRNA (PMID 27188386)
- [NOG protein co-treated with the compound co-treated with dorsomorphin co-treated with 4-(5-benzo(1,3)dioxol-5-yl-4-pyridin-2-yl-1H-imidazol-2-yl)benzamide] results in increased expression of BMP5 mRNA (PMID 27188386)
- [NOG protein co-treated with the compound co-treated with dorsomorphin co-treated with 4-(5-benzo(1,3)dioxol-5-yl-4-pyridin-2-yl-1H-imidazol-2-yl)benzamide] results in increased expression of BMP7 mRNA (PMID 27188386)
- [NOG protein co-treated with the compound co-treated with dorsomorphin co-treated with 4-(5-benzo(1,3)dioxol-5-yl-4-pyridin-2-yl-1H-imidazol-2-yl)benzamide] results in increased expression of BMPER mRNA (PMID 27188386)
- [NOG protein co-treated with the compound co-treated with dorsomorphin co-treated with 4-(5-benzo(1,3)dioxol-5-yl-4-pyridin-2-yl-1H-imidazol-2-yl)benzamide] results in increased expression of BMPR1B mRNA (PMID 27188386)
- [NOG protein co-treated with the compound co-treated with dorsomorphin co-treated with 4-(5-benzo(1,3)dioxol-5-yl-4-pyridin-2-yl-1H-imidazol-2-yl)benzamide] results in increased expression of BNC1 mRNA (PMID 27188386)
- [NOG protein co-treated with the compound co-treated with dorsomorphin co-treated with 4-(5-benzo(1,3)dioxol-5-yl-4-pyridin-2-yl-1H-imidazol-2-yl)benzamide] results in increased expression of BNC2 mRNA (PMID 27188386)
- benzyloxycarbonylleucyl-leucyl-leucine aldehyde promotes the reaction [the compound results in increased expression of BNIP3 mRNA] (PMID 25446377)
- [NOG protein co-treated with the compound co-treated with dorsomorphin co-treated with 4-(5-benzo(1,3)dioxol-5-yl-4-pyridin-2-yl-1H-imidazol-2-yl)benzamide] results in increased expression of BNIP3 mRNA (PMID 27188386)
- the compound results in increased expression of and affects the localization of BNIP3 protein (PMID 25446377)
- Vincristine affects the reaction [the compound affects the localization of BNIP3 protein] (PMID 25446377)
- [NOG protein co-treated with the compound co-treated with dorsomorphin co-treated with 4-(5-benzo(1,3)dioxol-5-yl-4-pyridin-2-yl-1H-imidazol-2-yl)benzamide] results in increased expression of BNIPL mRNA (PMID 27188386)
- [NOG protein co-treated with the compound co-treated with dorsomorphin co-treated with 4-(5-benzo(1,3)dioxol-5-yl-4-pyridin-2-yl-1H-imidazol-2-yl)benzamide] results in increased expression of BOK mRNA (PMID 27188386)
- [Hydralazine co-treated with the compound] results in increased expression of BOLA1 mRNA (PMID 17183730)
- [NOG protein co-treated with the compound co-treated with dorsomorphin co-treated with 4-(5-benzo(1,3)dioxol-5-yl-4-pyridin-2-yl-1H-imidazol-2-yl)benzamide] results in increased expression of BORCS8 mRNA (PMID 27188386)
- [Hydralazine co-treated with the compound] results in increased expression of BPGM mRNA (PMID 17183730)
- [Hydralazine co-treated with the compound] results in increased expression of BPIFB2 mRNA (PMID 17183730)
- [NOG protein co-treated with the compound co-treated with dorsomorphin co-treated with 4-(5-benzo(1,3)dioxol-5-yl-4-pyridin-2-yl-1H-imidazol-2-yl)benzamide] results in increased expression of BPNT2 mRNA (PMID 27188386)
- [Hydralazine co-treated with the compound] results in increased expression of BPTF mRNA (PMID 17183730)
- [NOG protein co-treated with the compound co-treated with dorsomorphin co-treated with 4-(5-benzo(1,3)dioxol-5-yl-4-pyridin-2-yl-1H-imidazol-2-yl)benzamide] results in decreased expression of BPTF mRNA (PMID 27188386)
- [NOG protein co-treated with the compound co-treated with dorsomorphin co-treated with 4-(5-benzo(1,3)dioxol-5-yl-4-pyridin-2-yl-1H-imidazol-2-yl)benzamide] results in decreased expression of BRD1 mRNA (PMID 27188386)
- [Hydralazine co-treated with the compound] results in increased expression of BRD8 mRNA (PMID 17183730)
- [NOG protein co-treated with the compound co-treated with dorsomorphin co-treated with 4-(5-benzo(1,3)dioxol-5-yl-4-pyridin-2-yl-1H-imidazol-2-yl)benzamide] results in increased expression of BRI3BP mRNA (PMID 27188386)
- [NOG protein co-treated with the compound co-treated with dorsomorphin co-treated with 4-(5-benzo(1,3)dioxol-5-yl-4-pyridin-2-yl-1H-imidazol-2-yl)benzamide] results in increased expression of BRINP1 mRNA (PMID 27188386)
- [NOG protein co-treated with the compound co-treated with dorsomorphin co-treated with 4-(5-benzo(1,3)dioxol-5-yl-4-pyridin-2-yl-1H-imidazol-2-yl)benzamide] results in decreased expression of BRPF3 mRNA (PMID 27188386)
- [NOG protein co-treated with the compound co-treated with dorsomorphin co-treated with 4-(5-benzo(1,3)dioxol-5-yl-4-pyridin-2-yl-1H-imidazol-2-yl)benzamide] results in decreased expression of BRWD1 mRNA (PMID 27188386)
- [NOG protein co-treated with the compound co-treated with dorsomorphin co-treated with 4-(5-benzo(1,3)dioxol-5-yl-4-pyridin-2-yl-1H-imidazol-2-yl)benzamide] results in increased expression of BSPRY mRNA (PMID 27188386)
- [NOG protein co-treated with the compound co-treated with dorsomorphin co-treated with 4-(5-benzo(1,3)dioxol-5-yl-4-pyridin-2-yl-1H-imidazol-2-yl)benzamide] results in decreased expression of BTBD17 mRNA (PMID 27188386)
- [NOG protein co-treated with the compound co-treated with dorsomorphin co-treated with 4-(5-benzo(1,3)dioxol-5-yl-4-pyridin-2-yl-1H-imidazol-2-yl)benzamide] results in decreased expression of BTBD8 mRNA (PMID 27188386)
- [NOG protein co-treated with the compound co-treated with dorsomorphin co-treated with 4-(5-benzo(1,3)dioxol-5-yl-4-pyridin-2-yl-1H-imidazol-2-yl)benzamide] results in increased expression of BTG3 mRNA (PMID 27188386)
- [NOG protein co-treated with the compound co-treated with dorsomorphin co-treated with 4-(5-benzo(1,3)dioxol-5-yl-4-pyridin-2-yl-1H-imidazol-2-yl)benzamide] results in decreased expression of C10ORF143 mRNA (PMID 27188386)
- [NOG protein co-treated with the compound co-treated with dorsomorphin co-treated with 4-(5-benzo(1,3)dioxol-5-yl-4-pyridin-2-yl-1H-imidazol-2-yl)benzamide] results in increased expression of C11ORF52 mRNA (PMID 27188386)
- [NOG protein co-treated with the compound co-treated with dorsomorphin co-treated with 4-(5-benzo(1,3)dioxol-5-yl-4-pyridin-2-yl-1H-imidazol-2-yl)benzamide] results in increased expression of C11ORF87 mRNA (PMID 27188386)
- [NOG protein co-treated with the compound co-treated with dorsomorphin co-treated with 4-(5-benzo(1,3)dioxol-5-yl-4-pyridin-2-yl-1H-imidazol-2-yl)benzamide] results in increased expression of C11ORF96 mRNA (PMID 27188386)
- [NOG protein co-treated with the compound co-treated with dorsomorphin co-treated with 4-(5-benzo(1,3)dioxol-5-yl-4-pyridin-2-yl-1H-imidazol-2-yl)benzamide] results in increased expression of C12ORF56 mRNA (PMID 27188386)
- [NOG protein co-treated with the compound co-treated with dorsomorphin co-treated with 4-(5-benzo(1,3)dioxol-5-yl-4-pyridin-2-yl-1H-imidazol-2-yl)benzamide] results in decreased expression of C12ORF57 mRNA (PMID 27188386)
- [NOG protein co-treated with the compound co-treated with dorsomorphin co-treated with 4-(5-benzo(1,3)dioxol-5-yl-4-pyridin-2-yl-1H-imidazol-2-yl)benzamide] results in decreased expression of C12ORF76 mRNA (PMID 27188386)
- [NOG protein co-treated with the compound co-treated with dorsomorphin co-treated with 4-(5-benzo(1,3)dioxol-5-yl-4-pyridin-2-yl-1H-imidazol-2-yl)benzamide] results in decreased expression of C14ORF39 mRNA (PMID 27188386)
- [NOG protein co-treated with the compound co-treated with dorsomorphin co-treated with 4-(5-benzo(1,3)dioxol-5-yl-4-pyridin-2-yl-1H-imidazol-2-yl)benzamide] results in decreased expression of C16ORF87 mRNA (PMID 27188386)
- [NOG protein co-treated with the compound co-treated with dorsomorphin co-treated with 4-(5-benzo(1,3)dioxol-5-yl-4-pyridin-2-yl-1H-imidazol-2-yl)benzamide] results in decreased expression of C17ORF100 mRNA (PMID 27188386)
- [NOG protein co-treated with the compound co-treated with dorsomorphin co-treated with 4-(5-benzo(1,3)dioxol-5-yl-4-pyridin-2-yl-1H-imidazol-2-yl)benzamide] results in increased expression of C1GALT1 mRNA (PMID 27188386)
- [NOG protein co-treated with the compound co-treated with dorsomorphin co-treated with 4-(5-benzo(1,3)dioxol-5-yl-4-pyridin-2-yl-1H-imidazol-2-yl)benzamide] results in decreased expression of C1GALT1C1 mRNA (PMID 27188386)
- [NOG protein co-treated with the compound co-treated with dorsomorphin co-treated with 4-(5-benzo(1,3)dioxol-5-yl-4-pyridin-2-yl-1H-imidazol-2-yl)benzamide] results in decreased expression of C1ORF21 mRNA (PMID 27188386)
- [NOG protein co-treated with the compound co-treated with dorsomorphin co-treated with 4-(5-benzo(1,3)dioxol-5-yl-4-pyridin-2-yl-1H-imidazol-2-yl)benzamide] results in decreased expression of C1ORF53 mRNA (PMID 27188386)
- [NOG protein co-treated with the compound co-treated with dorsomorphin co-treated with 4-(5-benzo(1,3)dioxol-5-yl-4-pyridin-2-yl-1H-imidazol-2-yl)benzamide] results in decreased expression of C1ORF54 mRNA (PMID 27188386)
- [NOG protein co-treated with the compound co-treated with dorsomorphin co-treated with 4-(5-benzo(1,3)dioxol-5-yl-4-pyridin-2-yl-1H-imidazol-2-yl)benzamide] results in decreased expression of C1ORF56 mRNA (PMID 27188386)
- [NOG protein co-treated with the compound co-treated with dorsomorphin co-treated with 4-(5-benzo(1,3)dioxol-5-yl-4-pyridin-2-yl-1H-imidazol-2-yl)benzamide] results in decreased expression of C1QTNF12 mRNA (PMID 27188386)
- [NOG protein co-treated with the compound co-treated with dorsomorphin co-treated with 4-(5-benzo(1,3)dioxol-5-yl-4-pyridin-2-yl-1H-imidazol-2-yl)benzamide] results in decreased expression of C1QTNF4 mRNA (PMID 27188386)
- [Hydralazine co-treated with the compound] results in increased expression of C1QTNF5 mRNA (PMID 17183730)
- [NOG protein co-treated with the compound co-treated with dorsomorphin co-treated with 4-(5-benzo(1,3)dioxol-5-yl-4-pyridin-2-yl-1H-imidazol-2-yl)benzamide] results in decreased expression of C21ORF58 mRNA (PMID 27188386)
- [NOG protein co-treated with the compound co-treated with dorsomorphin co-treated with 4-(5-benzo(1,3)dioxol-5-yl-4-pyridin-2-yl-1H-imidazol-2-yl)benzamide] results in decreased expression of C22ORF39 mRNA (PMID 27188386)
- [NOG protein co-treated with the compound co-treated with dorsomorphin co-treated with 4-(5-benzo(1,3)dioxol-5-yl-4-pyridin-2-yl-1H-imidazol-2-yl)benzamide] results in decreased expression of C2CD2 mRNA (PMID 27188386)
- [NOG protein co-treated with the compound co-treated with dorsomorphin co-treated with 4-(5-benzo(1,3)dioxol-5-yl-4-pyridin-2-yl-1H-imidazol-2-yl)benzamide] results in increased expression of C2ORF49 mRNA (PMID 27188386)
- [NOG protein co-treated with the compound co-treated with dorsomorphin co-treated with 4-(5-benzo(1,3)dioxol-5-yl-4-pyridin-2-yl-1H-imidazol-2-yl)benzamide] results in decreased expression of C2ORF68 mRNA (PMID 27188386)
- [NOG protein co-treated with the compound co-treated with dorsomorphin co-treated with 4-(5-benzo(1,3)dioxol-5-yl-4-pyridin-2-yl-1H-imidazol-2-yl)benzamide] results in increased expression of C2ORF80 mRNA (PMID 27188386)
- [NOG protein co-treated with the compound co-treated with dorsomorphin co-treated with 4-(5-benzo(1,3)dioxol-5-yl-4-pyridin-2-yl-1H-imidazol-2-yl)benzamide] results in decreased expression of C2ORF92 mRNA (PMID 27188386)
- [NOG protein co-treated with the compound co-treated with dorsomorphin co-treated with 4-(5-benzo(1,3)dioxol-5-yl-4-pyridin-2-yl-1H-imidazol-2-yl)benzamide] results in decreased expression of C3ORF38 mRNA (PMID 27188386)
- [NOG protein co-treated with the compound co-treated with dorsomorphin co-treated with 4-(5-benzo(1,3)dioxol-5-yl-4-pyridin-2-yl-1H-imidazol-2-yl)benzamide] results in increased expression of C3ORF52 mRNA (PMID 27188386)
- [Hydralazine co-treated with the compound] results in increased expression of C3ORF62 mRNA (PMID 17183730)
- [NOG protein co-treated with the compound co-treated with dorsomorphin co-treated with 4-(5-benzo(1,3)dioxol-5-yl-4-pyridin-2-yl-1H-imidazol-2-yl)benzamide] results in increased expression of C3ORF70 mRNA (PMID 27188386)
- [Hydralazine co-treated with the compound] results in increased expression of C4A mRNA (PMID 17183730)
- [NOG protein co-treated with the compound co-treated with dorsomorphin co-treated with 4-(5-benzo(1,3)dioxol-5-yl-4-pyridin-2-yl-1H-imidazol-2-yl)benzamide] results in increased expression of C4ORF33 mRNA (PMID 27188386)
- [NOG protein co-treated with the compound co-treated with dorsomorphin co-treated with 4-(5-benzo(1,3)dioxol-5-yl-4-pyridin-2-yl-1H-imidazol-2-yl)benzamide] results in decreased expression of C5ORF24 mRNA (PMID 27188386)
- [NOG protein co-treated with the compound co-treated with dorsomorphin co-treated with 4-(5-benzo(1,3)dioxol-5-yl-4-pyridin-2-yl-1H-imidazol-2-yl)benzamide] results in increased expression of C5ORF63 mRNA (PMID 27188386)
- [Hydralazine co-treated with the compound] results in increased expression of C6ORF132 mRNA (PMID 17183730)
- [NOG protein co-treated with the compound co-treated with dorsomorphin co-treated with 4-(5-benzo(1,3)dioxol-5-yl-4-pyridin-2-yl-1H-imidazol-2-yl)benzamide] results in decreased expression of C6ORF141 mRNA (PMID 27188386)
- [NOG protein co-treated with the compound co-treated with dorsomorphin co-treated with 4-(5-benzo(1,3)dioxol-5-yl-4-pyridin-2-yl-1H-imidazol-2-yl)benzamide] results in increased expression of C8ORF34 mRNA (PMID 27188386)
- [Hydralazine co-treated with the compound] results in increased expression of C9ORF152 mRNA (PMID 17183730)
- [NOG protein co-treated with the compound co-treated with dorsomorphin co-treated with 4-(5-benzo(1,3)dioxol-5-yl-4-pyridin-2-yl-1H-imidazol-2-yl)benzamide] results in decreased expression of C9ORF72 mRNA (PMID 27188386)
- [NOG protein co-treated with the compound co-treated with dorsomorphin co-treated with 4-(5-benzo(1,3)dioxol-5-yl-4-pyridin-2-yl-1H-imidazol-2-yl)benzamide] results in decreased expression of CA11 mRNA (PMID 27188386)
- [NOG protein co-treated with the compound co-treated with dorsomorphin co-treated with 4-(5-benzo(1,3)dioxol-5-yl-4-pyridin-2-yl-1H-imidazol-2-yl)benzamide] results in increased expression of CA12 mRNA (PMID 27188386)
- [NOG protein co-treated with the compound co-treated with dorsomorphin co-treated with 4-(5-benzo(1,3)dioxol-5-yl-4-pyridin-2-yl-1H-imidazol-2-yl)benzamide] results in increased expression of CA13 mRNA (PMID 27188386)
- [NOG protein co-treated with the compound co-treated with dorsomorphin co-treated with 4-(5-benzo(1,3)dioxol-5-yl-4-pyridin-2-yl-1H-imidazol-2-yl)benzamide] results in decreased expression of CA14 mRNA (PMID 27188386)
- [NOG protein co-treated with the compound co-treated with dorsomorphin co-treated with 4-(5-benzo(1,3)dioxol-5-yl-4-pyridin-2-yl-1H-imidazol-2-yl)benzamide] results in increased expression of CA3 mRNA (PMID 27188386)
- [NOG protein co-treated with the compound co-treated with dorsomorphin co-treated with 4-(5-benzo(1,3)dioxol-5-yl-4-pyridin-2-yl-1H-imidazol-2-yl)benzamide] results in decreased expression of CA4 mRNA (PMID 27188386)
- [Hydralazine co-treated with the compound] results in increased expression of CA7 mRNA (PMID 17183730)
- [Hydralazine co-treated with the compound] results in decreased expression of CA8 mRNA (PMID 17183730)
- [NOG protein co-treated with the compound co-treated with dorsomorphin co-treated with 4-(5-benzo(1,3)dioxol-5-yl-4-pyridin-2-yl-1H-imidazol-2-yl)benzamide] results in increased expression of CA8 mRNA (PMID 27188386)
- [NOG protein co-treated with the compound co-treated with dorsomorphin co-treated with 4-(5-benzo(1,3)dioxol-5-yl-4-pyridin-2-yl-1H-imidazol-2-yl)benzamide] results in increased expression of CAB39L mRNA (PMID 27188386)
- [NOG protein co-treated with the compound co-treated with dorsomorphin co-treated with 4-(5-benzo(1,3)dioxol-5-yl-4-pyridin-2-yl-1H-imidazol-2-yl)benzamide] results in decreased expression of CABS1 mRNA (PMID 27188386)
- [NOG protein co-treated with the compound co-treated with dorsomorphin co-treated with 4-(5-benzo(1,3)dioxol-5-yl-4-pyridin-2-yl-1H-imidazol-2-yl)benzamide] results in decreased expression of CACHD1 mRNA (PMID 27188386)
- [NOG protein co-treated with the compound co-treated with dorsomorphin co-treated with 4-(5-benzo(1,3)dioxol-5-yl-4-pyridin-2-yl-1H-imidazol-2-yl)benzamide] results in increased expression of CACNA1B mRNA (PMID 27188386)
- [NOG protein co-treated with the compound co-treated with dorsomorphin co-treated with 4-(5-benzo(1,3)dioxol-5-yl-4-pyridin-2-yl-1H-imidazol-2-yl)benzamide] results in increased expression of CACNA1G mRNA (PMID 27188386)
- [NOG protein co-treated with the compound co-treated with dorsomorphin co-treated with 4-(5-benzo(1,3)dioxol-5-yl-4-pyridin-2-yl-1H-imidazol-2-yl)benzamide] results in increased expression of CACNA2D1 mRNA (PMID 27188386)
- [NOG protein co-treated with the compound co-treated with dorsomorphin co-treated with 4-(5-benzo(1,3)dioxol-5-yl-4-pyridin-2-yl-1H-imidazol-2-yl)benzamide] results in increased expression of CACNA2D3 mRNA (PMID 27188386)
- [NOG protein co-treated with the compound co-treated with dorsomorphin co-treated with 4-(5-benzo(1,3)dioxol-5-yl-4-pyridin-2-yl-1H-imidazol-2-yl)benzamide] results in decreased expression of CACNA2D4 mRNA (PMID 27188386)
- [Hydralazine co-treated with the compound] results in increased expression of CACNG6 mRNA (PMID 17183730)
- [NOG protein co-treated with the compound co-treated with dorsomorphin co-treated with 4-(5-benzo(1,3)dioxol-5-yl-4-pyridin-2-yl-1H-imidazol-2-yl)benzamide] results in increased expression of CADM2 mRNA (PMID 27188386)
- [NOG protein co-treated with the compound co-treated with dorsomorphin co-treated with 4-(5-benzo(1,3)dioxol-5-yl-4-pyridin-2-yl-1H-imidazol-2-yl)benzamide] results in decreased expression of CADM4 mRNA (PMID 27188386)
- [NOG protein co-treated with the compound co-treated with dorsomorphin co-treated with 4-(5-benzo(1,3)dioxol-5-yl-4-pyridin-2-yl-1H-imidazol-2-yl)benzamide] results in decreased expression of CADPS mRNA (PMID 27188386)
- [NOG protein co-treated with the compound co-treated with dorsomorphin co-treated with 4-(5-benzo(1,3)dioxol-5-yl-4-pyridin-2-yl-1H-imidazol-2-yl)benzamide] results in increased expression of CALCA mRNA (PMID 27188386)
- [NOG protein co-treated with the compound co-treated with dorsomorphin co-treated with 4-(5-benzo(1,3)dioxol-5-yl-4-pyridin-2-yl-1H-imidazol-2-yl)benzamide] results in increased expression of CALCB mRNA (PMID 27188386)
- [NOG protein co-treated with the compound co-treated with dorsomorphin co-treated with 4-(5-benzo(1,3)dioxol-5-yl-4-pyridin-2-yl-1H-imidazol-2-yl)benzamide] results in increased expression of CALCRL mRNA (PMID 27188386)

Compound: Valproic Acid (MeSH D014635)
